substance P (6-11), Tyr(6)-D-Phe(7)-D-His(9)-
Rattus norvegicus, Comparative Toxicogenomics Database, MeSH C496429

Interactions in context:
- substance P (6-11), Tyr(6)-D-Phe(7)-D-His(9)- inhibits the reaction [Capsaicin results in increased phosphorylation of MAPK1 protein] (PMID 15385614)
- substance P (6-11), Tyr(6)-D-Phe(7)-D-His(9)- inhibits the reaction [Capsaicin results in increased phosphorylation of MAPK3 protein] (PMID 15385614)
